Automatic matches of the figure's words to Homo sapiens gene names (unchecked): SIRT1, SP1, IGF1, IGF1R, BCL2

Caption: Role of miRNAs in aging of mice. miR-34a, miR-93, miR-214, miR-669c and miR-709 are upregulated in aged murine liver tissue. Moreover, miR-27a is increased in the liver of the long-lived Ames dwarf mouse compared with levels in wild-type mice. miR-1 is upregulated in a progeroid mouse model and targets IGF1 in the liver. In aging brain tissue, miR-22, miR-101a, miR-720 and miR-721 are upregulated. Furthermore, miR-470, miR-669b and miR-681 have increased levels in the brains of long-lived Ames dwarf mice and growth hormone receptor knockout mice, whereas miR-30e, miR-34a and miR-181a are decreased in long-lived calorie-restricted mice. Finally, miR-7, miR-468, miR-542 and miR-698 are increased in aging murine skeletal muscle, whereas miR-124a, miR-181a, miR-221, miR-382, miR-434 and miR-455 are decreased. The targets for some of these miRNAs have been identified and shown to have numerous functions during aging, such as hormonal signaling (IIS pathway), apoptosis (BCL2) and mitochondrial activity (electron transport chain components); see text for details.
Paper: MicroRNAs and their roles in aging. Thalyana Smith-Vikos, et al. J Cell Sci. 2012 Jan 1;125(1):7-17. PMC3269020, F3
Pathway figure: Role of miRNAs in aging of mice
